Class I PI3K signaling events

Organism: Homo sapiens
Source: NCI-Nature Pathway Interaction Database pi3kcipathway

Outcomes:
- actin cytoskeleton reorganization: activated by: RhoA/GDP {inactive}
- actin cytoskeleton reorganization: activated by: ARF6/GDP {inactive, form 1}
- actin cytoskeleton reorganization: activated by: RAC1/GTP {active, form 1}
- cell survival: activated by: FOXO3a {inactive, O-phospho-L-threonine at 32, O-phospho-L-serine at 315}

Steps (the source gives no order; links and order are inferred where one step's product is used by another), forming a cycle whose starting point here is arbitrary:

Step 1
Inputs: PI-4-5-P2
Outputs: PI-3-4-5-P3
Location: plasma membrane
Catalyst: RAS family/GTP/PI3K Class I {active}
Where:
  RAS family/GTP/PI3K Class I {active} = complex of GTP, RAS family, PI3K Class I family
  RAS family = any of H-RAS isoform 2 (HRAS), K-RAS isoform 2A (KRAS), H-RAS isoform 1 (HRAS), K-RAS isoform 2B (KRAS), N-RAS (NRAS)
  PI3K Class I family = any of PI3K p110-beta/p85-beta, PI3K-gamma/p101, PI3K p110-alpha/p85-beta, PI3K {form 2}, PI3K-beta, PI3K p110-delta/p85-beta, PI3K p110-beta/p55-gamma, PI3K p110-delta/p55-gamma, PI3K-gamma/p84, PI3K p110-alpha/p55-gamma, PI3K-delta
  PI3K {form 2} = complex of P110-alpha (PIK3CA), PIK3R1
  PI3K-beta = complex of PIK3R1, p110-beta (PIK3CB)
  PI3K-gamma/p84 = complex of PI3Kgamma (PIK3CG), p84 (PIK3R6)
PMID: 8052307, 9307042, 9593664
Followed by: step 9, step 17, step 20, step 14, step 5, step 2, step 24, step 25

Step 2
Inputs: PI-3-4-5-P3
Outputs: PI-4-5-P2
Location: plasma membrane
Catalyst: PTEN
PMID: 9593664
Followed by: step 1, step 3, step 4, step 8

Step 3
Inputs: PI-4-5-P2
Outputs: PI-3-4-5-P3
Location: plasma membrane
Catalyst: PI3K Class IB family {active}
Where:
  PI3K Class IB family {active} = any of PI3K-gamma/p101, PI3K-gamma/p84
Followed by: step 9, step 17, step 20, step 14, step 5, step 2, step 24, step 25

Step 4
Inputs: PI-4-5-P2
Outputs: PI-3-4-5-P3
Location: plasma membrane
Catalyst: PI3K Class IA family {active}
Where:
  PI3K Class IA family {active} = any of PI3K p110-beta/p85-beta, PI3K p110-alpha/p85-beta, PI3K {form 2}, PI3K-beta, PI3K p110-beta/p55-gamma, PI3K p110-delta/p85-beta, PI3K p110-delta/p55-gamma, PI3K p110-alpha/p55-gamma, PI3K-delta
Followed by: step 9, step 17, step 20, step 14, step 5, step 2, step 24, step 25

Step 5: Transport
Inputs: BTK-ITK [cytoplasm]
Outputs: BTK-ITK [plasma membrane]
Catalyst: PI-3-4-5-P3 [plasma membrane]
Where:
  BTK-ITK = any of ITK, Btk
PMID: 9326591
Followed by: step 6

Step 6: Complex assembly
Inputs: BTK-ITK [plasma membrane] + Src family/SYK family/BLNK-LAT {active}
Outputs: Src family/SYK family/BLNK-LAT/BTK-ITK {active}
Where:
  Src family/SYK family/BLNK-LAT {active} = complex of SYK Family Kinases-active {active}, BLNK-LAT-active {active}, Src Family Kinases-active (LCK) {active}
  SYK Family Kinases-active {active} = any of ZAP-70 (ZAP70) {active, O4'-phospho-L-tyrosine at 292, O4'-phospho-L-tyrosine at 315, O4'-phospho-L-tyrosine at 319, O4'-phospho-L-tyrosine at 493}, Syk {active, O4'-phospho-L-tyrosine at 323, O4'-phospho-L-tyrosine at 325}
  BLNK-LAT-active {active} = any of BLNK {active, O4'-phospho-L-tyrosine at 72, O4'-phospho-L-tyrosine at 84, O4'-phospho-L-tyrosine at 96, O4'-phospho-L-tyrosine at 178, O4'-phospho-L-tyrosine at 189}, LAT {active, O4'-phospho-L-tyrosine at 36, O4'-phospho-L-tyrosine at 45, O4'-phospho-L-tyrosine at 64, O4'-phospho-L-tyrosine at 70, O4'-phospho-L-tyrosine at 110, O4'-phospho-L-tyrosine at 127, O4'-phospho-L-tyrosine at 132, O4'-phospho-L-tyrosine at 171, O4'-phospho-L-tyrosine at 191, O4'-phospho-L-tyrosine at 226}
  Src Family Kinases-active (LCK) {active} = any of Fgr {active, O4'-phospho-L-tyrosine at 412}, Lyn {active, O4'-phospho-L-tyrosine at 396}, Lck {active, O4'-phospho-L-tyrosine at 393}, Yes (YES1) {active, O4'-phospho-L-tyrosine at 425}, Blk {active, O4'-phospho-L-tyrosine at 388}, Hck {active, O4'-phospho-L-tyrosine at 410}, Src {active, O4'-phospho-L-tyrosine at 419}, Fyn {active, O4'-phospho-L-tyrosine at 420}
  Src family/SYK family/BLNK-LAT/BTK-ITK {active} = complex of SYK Family Kinases-active {active}, BLNK-LAT-active {active}, BTK-ITK-active {active}, Src Family Kinases-active (LCK) {active}
  BTK-ITK-active {active} = any of ITK {active, O4'-phospho-L-tyrosine at 180, O4'-phospho-L-tyrosine at 512}, Btk {active, O4'-phospho-L-tyrosine at 223, O4'-phospho-L-tyrosine at 551}
PMID: 8629002, 10506192, 9326591, 11226282
Followed by: step 7

Step 7: Complex assembly
Inputs: Src family/SYK family/BLNK-LAT/BTK-ITK {active} + PLC-gamma family
Outputs: Src family/SYK family/BLNK-LAT/BTK-ITK/PLC-gamma {active}
Where:
  PLC-gamma family = any of PLCgamma1 (PLCG1), PLCgamma2 (PLCG2)
  Src family/SYK family/BLNK-LAT/BTK-ITK/PLC-gamma {active} = complex of SYK Family Kinases-active {active}, BLNK-LAT-active {active}, BTK-ITK-active {active}, Src Family Kinases-active (LCK) {active}, PLC-gamma family-active (PLCG1) {active}
  PLC-gamma family-active (PLCG1) {active} = any of PLCgamma1 (PLCG1) {active, O4'-phospho-L-tyrosine at 775, O4'-phospho-L-tyrosine at 783}, PLCgamma2 (PLCG2) {active, O4'-phospho-L-tyrosine at 753, O4'-phospho-L-tyrosine at 759}
PMID: 10586033, 15879121, 12780340
Followed by: step 8

Step 8
Inputs: PI-4-5-P2 [plasma membrane]
Outputs: IP3 + DAG
Catalyst: Src family/SYK family/BLNK-LAT/BTK-ITK/PLC-gamma {active}
PMID: 12780340
Followed by: step 28

Step 9: Transport
Inputs: ARAP3 [cytoplasm]
Outputs: ARAP3 [integral to membrane]
Catalyst: PI-3-4-5-P3 [plasma membrane]
PMID: 11804589
Followed by: step 10, step 12

Step 10: Complex assembly
Inputs: ARAP3 [integral to membrane] + RAP1A/GTP {active}
Outputs: ARAP3/RAP1A/GTP {active}
Where:
  RAP1A/GTP {active} = complex of RAP1A, GTP
  ARAP3/RAP1A/GTP {active} = complex of RAP1A, ARAP3, GTP
PMID: 15296756
Followed by: step 11

Step 11
Inputs: RhoA/GTP {active} + GDP
Outputs: RhoA/GDP {inactive} + GTP
Catalyst: ARAP3/RAP1A/GTP {active}
Where:
  RhoA/GTP {active} = complex of GTP, RHOA
  RhoA/GDP {inactive} = complex of GDP, RHOA
PMID: 16418224, 15296756
Followed by: actin cytoskeleton reorganization

Step 12
Inputs: GDP + Arf6/GTP {active} [plasma membrane]
Outputs: ARF6/GDP {inactive, form 1} + GTP
Catalyst: ARAP3 [integral to membrane]
Where:
  Arf6/GTP {active} = complex of Arf6, GTP
  ARF6/GDP {inactive, form 1} = complex of Arf6, GDP
PMID: 16418224
Followed by: step 13, actin cytoskeleton reorganization

Step 13
Inputs: ARF6/GDP {inactive, form 1} + GTP
Outputs: GDP + Arf6/GTP {active} [plasma membrane]
Catalyst: ARNO (CYTH2) {active} [integral to membrane]
PMID: 9417041
Followed by: step 12

Step 14
Inputs: SGK1
Outputs: SGK1 {active, O-phospho-L-threonine at 256, O-phospho-L-serine at 422}
Location: cytoplasm
Catalyst: PDK1/Src/Hsp90 {active, form 1} [plasma membrane] | PI-3-4-5-P3 [plasma membrane]
Where:
  PDK1/Src/Hsp90 {active, form 1} = complex of HSP90 (HSP90AA1), Src, PDK1 (PDPK1) {active, O4'-phospho-L-tyrosine at 9, O-phospho-L-serine at 241}
PMID: 18024423, 10357815
Followed by: step 15

Step 15: Transport
Inputs: SGK1 {active, O-phospho-L-threonine at 256, O-phospho-L-serine at 422} [cytoplasm]
Outputs: SGK1 {active, O-phospho-L-threonine at 256, O-phospho-L-serine at 422} [nucleus]
PMID: 10357815
Followed by: step 16

Step 16
Inputs: FOXO3a {active}
Outputs: FOXO3a {inactive, O-phospho-L-threonine at 32, O-phospho-L-serine at 315}
Location: nucleus
Catalyst: SGK1 {active, O-phospho-L-threonine at 256, O-phospho-L-serine at 422}
PMID: 11154281
Followed by: cell survival

Step 17: Transport with reaction
Inputs: GRP1 family [cytoplasm]
Outputs: GRP1 family {active} [integral to membrane]
Catalyst: PI-3-4-5-P3 [plasma membrane]
Where:
  GRP1 family = any of GRP1 (CYTH3), ARNO (CYTH2), Cytohesin-1 (CYTH1)
  GRP1 family {active} = any of GRP1 (CYTH3), ARNO (CYTH2), Cytohesin-1 (CYTH1)
PMID: 9550703, 9072969
Followed by: step 18

Step 18
Inputs: ARF1/GDP {inactive} + GTP
Outputs: GDP + ARF1/GTP {active} [plasma membrane]
Catalyst: GRP1 family {active} [integral to membrane]
Negative regulators: IP4
Where:
  ARF1/GDP {inactive} = complex of ARF1, GDP
  ARF1/GTP {active} = complex of ARF1, GTP
PMID: 9442017, 8945478
Followed by: step 19

Step 19: Complex assembly
Inputs: ARF1/GTP {active}
Location: plasma membrane

Step 20
Inputs: PI-3-4-5-P3
Outputs: PI-3-4-P2
Location: plasma membrane
Catalyst: SHIP1-2 {active}
Where:
  SHIP1-2 {active} = any of SHIP, SHIP2 (INPPL1)
PMID: 9824312, 10764758, 8643691
Followed by: step 21, step 23

Step 21
Inputs: Bam32 (DAPP1)
Outputs: Bam32 (DAPP1) {active, O4'-phospho-L-tyrosine at 139}
Catalyst: Src Family Kinases-active (LCK) {active} | PI-3-4-P2 [plasma membrane]
PMID: 14688341, 10770799, 11102801
Followed by: step 22

Step 22
Inputs: Bam32 (DAPP1) {active, O4'-phospho-L-tyrosine at 139}

Step 23: Transport
Inputs: TAPP1-2 [cytoplasm]
Outputs: TAPP1-2 [plasma membrane]
Catalyst: PI-3-4-P2 [plasma membrane]
Where:
  TAPP1-2 = any of TAPP1 (PLEKHA2), TAPP2 (PLEKHA1)
PMID: 11001876, 14688341

Step 24
Inputs: PI-3-4-5-P3
Location: plasma membrane

Step 25: Transport
Inputs: CENTA1 (ADAP1) [cytoplasm]
Outputs: CENTA1 (ADAP1) [plasma membrane]
Catalyst: PI-3-4-5-P3 [plasma membrane]
PMID: 10333475

Step 26
Inputs: RAC1/GDP {inactive, form 1} + GTP
Outputs: GDP + RAC1/GTP {active, form 1}
Catalyst: PI3K Class IA family {active} [plasma membrane] | Rac GEFs (AKT1) {active}
Where:
  RAC1/GDP {inactive, form 1} = complex of Rac1, GDP
  RAC1/GTP {active, form 1} = complex of Rac1, GTP
PMID: 7627555
Followed by: actin cytoskeleton reorganization

Step 27
Inputs: IP4
Outputs: IP3
Catalyst: PTEN
PMID: 9593664
Followed by: step 28

Step 28: Transport
Inputs: Ca2+
Outputs: Ca2+ [cytoplasm]
Catalyst: IP3
PMID: 15879121

Step 29
Inputs: Ca2+
Location: cytoplasm
PMID: 15879121

Step 30
Inputs: ARF5/GDP {inactive} + GTP
Outputs: GDP + ARF5/GTP {active}
Catalyst: GRP1 (CYTH3) {active} [integral to membrane]
Where:
  ARF5/GDP {inactive} = complex of GDP, ARF5
  ARF5/GTP {active} = complex of GTP, ARF5
PMID: 9442017

Step 31: Complex assembly
Inputs: PI3K Class IB family {active}
Location: plasma membrane

Members (46): ADAP1, AKT1, ARAP3, ARF1, ARF5, ARF6, BLK, BLNK, BTK, CYTH1, CYTH2, CYTH3, DAPP1, FGR, FOXO3, FYN, HCK, HRAS, HSP90AA1, INPPL1, ITK, KRAS, LAT, LCK, LYN, NRAS, O00145, PDPK1, PIK3CA, PIK3CB, PIK3CG, PIK3R1, PIK3R6, PLCG1, PLCG2, PLEKHA1, PLEKHA2, PTEN, RAC1, RAP1A, RHOA, SGK1, SRC, SYK, YES1, ZAP70